UBE2N: pathway-derived functional interactions
Reactome functional interaction network. Organism: Homo sapiens.

UBE2N acts on [activation, catalysis, inhibition, shared input] CHUK, IKBKB, IKBKG.
UBE2N acts on [activation, same complex, shared input] ATM, H2AX, MDC1, MRE11, NBN, RAD50, RNF8.
UBE2N acts on [catalysis, shared input] SUMO2, UBE2I.
UBE2N acts on [catalysis] MAP2K3, MAP2K4, MAP2K6, MAP2K7, NOD1, NOD2, RIPK2.
UBE2N acts on and is acted on by [activation, catalysis, same complex, shared input] IRAK1, MAP3K7, TAB1, TAB2, TRAF6.
UBE2N acts on and is acted on by [catalysis, same complex, shared input] BCL10, HLTF, PCNA, RAD18, RNF152, RNF181, RPS27A, RRAGA, SHPRH, UBA52, UBB, UBC, UBE2B, UBE2V1, UBE2V2.
UBE2N acts on and is acted on by [catalysis, shared input] UBE2D1, UBE2D2, UBE2D3, UBE2E1.
UBE2N is acted on by [activation, catalysis, same complex, shared input] TAB3.
UBE2N is acted on by [catalysis, same complex, shared input] CHEK2, IRAK4, ISG15, PELI1, PELI2, PRKN.
UBE2N is acted on by [catalysis, shared input] ARIH1, CARD11, HERC5, IRF7, MALT1, MFN2, MYD88, PDPK1, PRKCQ, TLR7, TLR9, TOMM20, UBE2L6.
UBE2N is acted on by [catalysis] ALPK1, IRAK2, PPP5C, RNF111, RNF4, TIFA.
UBE2N is functionally linked, without direction, to [same complex, shared input] ABRAXAS1, ARL13B, BABAM1, BABAM2, BARD1, BRCA1, BRCC3, CETN1, DCLRE1C, H3-4, H4C1, HERC2, IFT88, KAT5, KDM4A, KDM4B, NSD2, PARK7, PAXIP1, PCNT, PIAS4, RIF1, RNF168, TP53BP1, UIMC1.
UBE2N is functionally linked, without direction, to [same complex] CFTR.
UBE2N is functionally linked, without direction, to [shared input] CETN2, CHD1L, CUL4A, CUL4B, DDB1, DDB2, ERCC2, ERCC3, GTF2H1, GTF2H2, GTF2H3, GTF2H4, GTF2H5, PARP1, RAD23B, RBX1, SUMO1, SUMO3, XPA, XPC, XRCC5, XRCC6.
UBE2N is inhibited by (-) [inhibition] USP18.